Pathway: thiamine diphosphate biosynthesis
Organism: Azoarcus olearius

Class: Cofactor biosynthesis

Member: Phosphomethylpyrimidine synthase, gene thiC (azo0840), UniProt A1K3Q2, EC 4.1.99.17
  5-amino-1-(5-phospho-beta-D-ribosyl)imidazole + S-adenosyl-L-methionine = 4-amino-2-methyl-5-(phosphooxymethyl)pyrimidine + CO + 5'-deoxyadenosine + formate + L-methionine + 3 H(+) [RHEA:24840]
  Cofactors: [4Fe-4S] cluster
  Function: Catalyzes the synthesis of the hydroxymethylpyrimidine phosphate (HMP-P) moiety of thiamine from aminoimidazole ribotide (AIR) in a radical S-adenosyl-L-methionine (SAM)-dependent reaction.
  Evidence for the pathway: by sequence model
Member: Thiazole synthase, gene thiG (azo3969), UniProt A1KCM9, EC 2.8.1.10
  [ThiS sulfur-carrier protein]-C-terminal-Gly-aminoethanethioate + 2-iminoacetate + 1-deoxy-D-xylulose 5-phosphate = [ThiS sulfur-carrier protein]-C-terminal Gly-Gly + 2-[(2R,5Z)-2-carboxy-4-methylthiazol-5(2H)-ylidene]ethyl phosphate + 2 H2O + H(+) [RHEA:26297]
  Location: Cytoplasm
  Function: Catalyzes the rearrangement of 1-deoxy-D-xylulose 5-phosphate (DXP) to produce the thiazole phosphate moiety of thiamine. Sulfur is provided by the thiocarboxylate moiety of the carrier protein ThiS. In vitro, sulfur can be provided by H(2)S.
  Evidence for the pathway: by sequence model

Sub-pathway: thiamine phosphate from 4-amino-2-methyl-5-diphosphomethylpyrimidine and 4-methyl-5-(2-phosphoethyl)-thiazole
Step 1 of 1: Thiamine-phosphate synthase, gene thiE (azo3450), UniProt A1KB60, EC 2.5.1.3
  2-[(2R,5Z)-2-carboxy-4-methylthiazol-5(2H)-ylidene]ethyl phosphate + 4-amino-2-methyl-5-(diphosphooxymethyl)pyrimidine + 2 H(+) = thiamine phosphate + CO2 + diphosphate [RHEA:47844]
  2-(2-carboxy-4-methylthiazol-5-yl)ethyl phosphate + 4-amino-2-methyl-5-(diphosphooxymethyl)pyrimidine + 2 H(+) = thiamine phosphate + CO2 + diphosphate [RHEA:47848]
  4-methyl-5-(2-phosphooxyethyl)-thiazole + 4-amino-2-methyl-5-(diphosphooxymethyl)pyrimidine + H(+) = thiamine phosphate + diphosphate [RHEA:22328]
  Cofactors: Mg(2+)
  Function: Condenses 4-methyl-5-(beta-hydroxyethyl)thiazole monophosphate (THZ-P) and 2-methyl-4-amino-5-hydroxymethyl pyrimidine pyrophosphate (HMP-PP) to form thiamine monophosphate (TMP).
  Evidence for the pathway: by sequence model
